MNXR188295: Ketol-acid reductoisomerase, (R)-2,3-Dihydroxy-3-methylpentanoate forming

Reaction: (R)-3-Hydroxy-3-methyl-2-oxopentanoate (MNXM1101302) + NADPH (MNXM738702) = (2R,3R)-2,3-dihydroxy-3-methylpentanoate (MNXM1202) + NADP(+) (MNXM5)
Not balanced or not checked.
Compounds:
- (R)-3-Hydroxy-3-methyl-2-oxopentanoate (MNXM1101302; biggM:3hmop)
- NADPH (MNXM738702; chebi:57783), C21H26N7O17P3, charge -4, SMILES NC(=O)C1=CN([C@@H]2O[C@H](COP(=O)([O-])OP(=O)([O-])OC[C@H]3O[C@@H](N4C=NC5=C4N=CN=C5N)[C@H](OP(=O)([O-])[O-])[C@@H]3O)[C@@H](O)[C@H]2O)C=CC1
- (2R,3R)-2,3-dihydroxy-3-methylpentanoate (MNXM1202; chebi:49258), C6H11O4, charge -1, SMILES CC[C@@](C)(O)[C@@H](O)C(=O)[O-]
- NADP(+) (MNXM5; chebi:58349), C21H25N7O17P3, charge -3, SMILES NC(=O)C1=CC=C[N+]([C@@H]2O[C@H](COP(=O)([O-])OP(=O)([O-])OC[C@H]3O[C@@H](N4C=NC5=C4N=CN=C5N)[C@H](OP(=O)([O-])[O-])[C@@H]3O)[C@@H](O)[C@H]2O)=C1
EC numbers: 1.1.1.86 (ketol-acid reductoisomerase (NADP(+)))

The same reaction in each source database:
- BiGG KARI_23dhmp (Ketol-acid reductoisomerase, (R)-2,3-Dihydroxy-3-methylpentanoate forming): (R)-2,3-Dihydroxy-3-methylpentanoate + Nicotinamide adenine dinucleotide phosphate = (R)-3-Hydroxy-3-methyl-2-oxopentanoate + H+ + Nicotinamide adenine dinucleotide phosphate - reduced
- BiGG KARI_23dhmp_1 (Ketol-acid reductoisomerase, (R)-2,3-Dihydroxy-3-methylpentanoate forming): (R)-2,3-Dihydroxy-3-methylpentanoate + Nicotinamide adenine dinucleotide phosphate = H+ + Nicotinamide adenine dinucleotide phosphate - reduced + (R)-3-Hydroxy-3-methyl-2-oxopentanoate
